MNXR145666: 3-deoxy-D-manno-octulosonic acid transferase

Reaction: alpha-Kdo-(2->6)-lipid IVA (E. coli) + CMP-3-deoxy-D-manno-octulosonate = CMP + alpha-Kdo-(2->4)-alpha-Kdo-(2->6)-lipid IVA (E. coli) + H(+)
Mass and charge balanced.
Compounds:
- alpha-Kdo-(2->6)-lipid IVA (E. coli) (MNXM1101307; chebi:60364), C76H137N2O30P2, charge -5, SMILES CCCCCCCCCCC[C@@H](O)CC(=O)N[C@H]1[C@H](OC[C@H]2O[C@H](OP(=O)([O-])[O-])[C@H](NC(=O)C[C@H](O)CCCCCCCCCCC)[C@@H](OC(=O)C[C@H](O)CCCCCCCCCCC)[C@@H]2O)O[C@H](CO[C@]2(C(=O)[O-])C[C@@H](O)[C@@H](O)[C@@H]([C@H](O)CO)O2)[C@@H](OP(=O)([O-])[O-])[C@@H]1OC(=O)C[C@H](O)CCCCCCCCCCC
- CMP-3-deoxy-D-manno-octulosonate (MNXM737872; biggM:ckdo), C17H24N3O15P, charge -2, SMILES NC1=NC(=O)N(C2OC(COP(=O)([O-])OC3(C(=O)[O-])CC(O)C(O)C(C(O)CO)O3)C(O)C2O)C=C1
- CMP (MNXM1103302; chebi:60377), C9H12N3O8P, charge -2, SMILES NC1=NC(=O)N([C@@H]2O[C@H](COP(=O)([O-])[O-])[C@@H](O)[C@H]2O)C=C1
- alpha-Kdo-(2->4)-alpha-Kdo-(2->6)-lipid IVA (E. coli) (MNXM1104740; chebi:60365), C84H148N2O37P2, charge -6, SMILES CCCCCCCCCCC[C@@H](O)CC(=O)N[C@H]1[C@H](OC[C@H]2O[C@H](OP(=O)([O-])[O-])[C@H](NC(=O)C[C@H](O)CCCCCCCCCCC)[C@@H](OC(=O)C[C@H](O)CCCCCCCCCCC)[C@@H]2O)O[C@H](CO[C@]2(C(=O)[O-])C[C@@H](O[C@]3(C(=O)[O-])C[C@@H](O)[C@@H](O)[C@@H]([C@H](O)CO)O3)[C@@H](O)[C@@H]([C@H](O)CO)O2)[C@@H](OP(=O)([O-])[O-])[C@@H]1OC(=O)C[C@H](O)CCCCCCCCCCC
- H(+) (MNXM1; mnx:PROTON), H, charge 1, SMILES [H+]
EC numbers: 2.4.99.13 ((Kdo)-lipid IVA 3-deoxy-D-manno-octulosonic acid transferase)

The same reaction in each source database:
- BiGG MOAT2 (3-deoxy-D-manno-octulosonic acid transferase): CMP C9H12N3O8P + H+ + KDO(2)-lipid IV(A) = CMP-3-deoxy-D-manno-octulosonate + KDO-lipid IV(A)
